carbamoylated 9alpha-mitosane core (cpd47876) in ModelSEED biochemistry

formula C14H17N3O6, charge 0, mass 323.305; SMILES NC(=O)OC[C@H]1c2c(O)cc(C(=O)[O-])cc2N2C[C@H]([NH3+])[C@@H](O)C12; InChIKey YJWMFHPNMJTZFU-FMBBAJRWSA-N

MetaCyc CPD-21970

Formed in:
- 6-demethylmitomycin B => carbamoylated 9alpha-mitosane core (rxn59432)
- Carbamoylphosphate + 9alpha-mitosane core => Phosphate + carbamoylated 9alpha-mitosane core (rxn59916)